Possible Homo sapiens genes, matched automatically to the figure's text: SMAD4, MDM2, SKP2, CDC20, BUB1, BUB3, PCNA, CDK7, CDK2, CDC6, CDH1, MYT1, E2F4, E2F1, DBF4, ORC3, ORC2

Caption: Graph of genes and processes involved in the pathway 04110: Cell cycle. The scheme shows genes and relationships between them. Additionally, the diagram indicates the genes up- or downregulated in our analysis. Solid arrows indicate a direct effect on specific gene expression while dotted arrows indicate gene involvement in a process or pathway. This allows an in-depth understanding of the effects of specific gene dysregulation on the selected process.
Paper: Effect of Bortezomib on Global Gene Expression in PC12-Derived Nerve Cells. Karolina Łuczkowska, et al. Int J Mol Sci. 2020 Feb;21(3):751. PMC7038167, Figure 5
Pathway figure: Graph of genes and processes involved in the pathway 04110: Cell cycle
